Organism: Homo sapiens
Source: Ramilowski2015, functional category of intercellular communication

Members (524):
1. ACKR1, ACKR2, ACKR3, ACKR4, ACVR1, ACVR1B, ACVR1C, ACVR2A, ACVR2B, ACVRL1, ADCYAP1R1, ADGRB2, ADGRE5, ADGRG1, ADGRL1, ADGRL2, ADIPOR1, ADIPOR2, ADORA1, ADORA2B, ADRA2A, ADRA2B, ADRB2, ADRB3, AGTR1, AGTR2, ALK, AMHR2, APCDD1, APLNR, APLP2, ASGR1, ASGR2, ATP6AP2, ATRN, AVPR1A, AVPR1B, AVPR2, AXL, BAMBI, BCAM, BDKRB1, BDKRB2, BMPR1A, BMPR1B, BMPR2, BOC, BRS3, C3AR1, C5AR1
2. C5AR2, CALCR, CALCRL, CCKAR, CCKBR, CCR1, CCR10, CCR2, CCR3, CCR4, CCR5, CCR6, CCR7, CCR8, CCR9, CCRL2, CD177, CD180, CD19, CD1A, CD27, CD28, CD36, CD4, CD40, CD44, CD46, CD47, CD5, CD53, CD63, CD72, CD74, CD79A, CD81, CD93, CDH5, CDH7, CDON, CELSR1, CHRM1, CHRM3, CLEC4M, CMKLR1, CMKLR2, CNR1, CNTFR, CNTN1, CNTNAP1, CNTNAP2
3. CR1, CRHR1, CRHR2, CRLF1, CSF1R, CSF2RA, CSF2RB, CSF3R, CSPG4, CX3CR1, CXCR1, CXCR2, CXCR3, CXCR4, CXCR5, CXCR6, DCBLD2, DCC, DDR1, DDR2, DPP4, DRD2, EDA2R, EDAR, EDNRA, EDNRB, EGFR, EPHA1, EPHA2, EPHA3, EPHA4, EPHA5, EPHA6, EPHA7, EPHA8, EPHB1, EPHB2, EPHB3, EPHB4, EPHB6, EPOR, ERBB2, ERBB3, ERBB4, F2R, F2RL1, F2RL2, F2RL3, FAS, FCER1A
4. FCGR1A, FGFR1, FGFR2, FGFR3, FGFR4, FGFRL1, FLT1, FLT3, FLT4, FPR1, FPR2, FPR3, FSHR, FXYD6, FZD1, FZD10, FZD2, FZD3, FZD4, FZD5, FZD6, FZD7, FZD8, FZD9, GALR1, GALR2, GALR3, GCGR, GFRA1, GFRA2, GFRA3, GFRA4, GHR, GHRHR, GHSR, GIPR, GLP1R, GLP2R, GNRHR, GP1BA, GP9, GPC1, GPC4, GPC5, GPIHBP1, GPR135, GPR151, GPR182, GPR37, GPR37L1
5. GPR39, GPR75, GRIN2C, GRIN2D, GRM1, GRM5, GRPR, GUCY2C, HCRTR1, HCRTR2, HHIP, HJV, HMMR, HRH4, HTR2A, HTR2C, HTR6, IFNAR1, IFNAR2, IFNGR1, IFNGR2, IFNLR1, IGF1R, IGF2R, IGFLR1, IL10RA, IL10RB, IL11RA, IL12RB1, IL12RB2, IL13RA1, IL13RA2, IL15RA, IL17RA, IL17RB, IL17RC, IL18R1, IL18RAP, IL1R1, IL1R2, IL1RAP, IL1RAPL1, IL1RL2, IL20RA, IL20RB, IL21R, IL22RA1, IL22RA2, IL23R, IL27RA
6. IL2RA, IL2RB, IL2RG, IL31RA, IL3RA, IL4R, IL5RA, IL6R, IL6ST, IL7R, IL9R, INSR, ITGA1, ITGA10, ITGA11, ITGA2, ITGA2B, ITGA3, ITGA4, ITGA5, ITGA6, ITGA7, ITGA8, ITGA9, ITGAD, ITGAE, ITGAL, ITGAM, ITGAV, ITGAX, ITGB1, ITGB2, ITGB3, ITGB4, ITGB5, ITGB6, ITGB7, ITGB8, KCNJ10, KDR, KIR2DL1, KIR2DL3, KIR2DL4, KIR2DS4, KIR3DL1, KIR3DL2, KISS1R, KIT, KLB, KLRC1
7. KLRC2, KLRD1, KLRK1, KREMEN1, KREMEN2, LAMP1, LDLR, LEPR, LGR4, LGR5, LGR6, LHCGR, LIFR, LILRA3, LILRB1, LILRB2, LINGO1, LMBR1L, LPAR1, LPAR2, LPAR3, LPAR4, LRP1, LRP11, LRP2, LRP4, LRP5, LRP6, LRP8, LRRC4, LRRC4C, LSR, LTBR, MARCO, MAS1, MC1R, MC2R, MC3R, MC4R, MC5R, MCAM, MCHR1, MCHR2, MERTK, MET, MFRP, MLNR, MPL, MRGPRX1, MRGPRX2
8. MST1R, MTNR1A, MTNR1B, MUSK, NECTIN1, NECTIN2, NECTIN4, NEO1, NGFR, NMBR, NMUR1, NMUR2, NOTCH1, NOTCH2, NOTCH3, NOTCH4, NPBWR1, NPBWR2, NPFFR1, NPFFR2, NPR1, NPR2, NPR3, NPSR1, NPY1R, NPY2R, NPY4R, NPY5R, NRCAM, NRP1, NRP2, NRSN1, NRXN1, NRXN2, NRXN3, NTRK1, NTRK2, NTRK3, NTSR1, NTSR2, OGFR, OLR1, OPRD1, OPRK1, OPRL1, OPRM1, OR1G1, OSMR, OXTR, P2RY12
9. P2RY14, PDGFRA, PDGFRB, PECAM1, PLA2R1, PLAUR, PLGRKT, PLXNA1, PLXNA2, PLXNA3, PLXNA4, PLXNB1, PLXNB2, PLXNB3, PLXNC1, PLXND1, PRLHR, PRLR, PROCR, PROKR1, PROKR2, PTCH1, PTCH2, PTGDR, PTGDR2, PTGIR, PTH1R, PTH2R, PTPRB, PTPRF, PTPRG, PTPRM, PTPRS, PTPRU, PTPRZ1, PVR, QRFPR, RAMP1, RAMP2, RET, RHBDL2, ROBO1, ROBO2, ROBO3, ROBO4, ROR1, ROR2, RPSA, RTN4R, RTN4RL1
10. RXFP1, RXFP2, RXFP3, RXFP4, RYK, S1PR1, SCARB1, SCARF1, SCTR, SDC1, SDC2, SDC3, SELL, SELP, SMO, SSTR1, SSTR2, SSTR3, SSTR4, SSTR5, STRA6, TACR1, TACR2, TACR3, TBXA2R, TEK, TFR2, TFRC, TGFBR1, TGFBR2, TGFBR3, THBD, TIE1, TLR2, TLR4, TLR5, TLR6, TLR9, TMEM67, TNFRSF10A, TNFRSF10B, TNFRSF10C, TNFRSF10D, TNFRSF11A, TNFRSF11B, TNFRSF12A, TNFRSF13B, TNFRSF13C, TNFRSF14, TNFRSF17
11. TNFRSF18, TNFRSF19, TNFRSF1A, TNFRSF1B, TNFRSF21, TNFRSF25, TNFRSF4, TNFRSF6B, TNFRSF8, TNFRSF9, TREM2, TRHR, TSHR, TSPAN1, TYRO3, UNC5A, UNC5B, UNC5C, UNC5D, UTS2R, VIPR1, VIPR2, VLDLR, XCR1

Category: receptor